A mathematical model


Species
- A: initial 1; CL:0000145
- A_im: initial 0; fixed; CL:0000473
- E: initial 0; CL:0000911
- G: initial 1e+08; CHEBI:59132
- R: initial 0; CL:0000903

Reactions
1. r10: A suppression by Tregs of other specificity (inhibition): A => (nothing)
   rate = b1 * A
2. r11: A suppression by R (inhibition): A => (nothing)
   modifier: R (raises the rate)
   rate = sigma1 * A * R
3. r1a: self-antigen uptake (transport): G => (nothing)
   rate = v * G
4. r1b: pAPC maturation (conversion): A_im => A
   modifier: G (raises the rate)
   rate = f * v * G
5. r2: self-antigen release triggered by E (transport): (nothing) => G
   modifier: E (raises the rate)
   rate = gamma * E
6. r3: R activation by A (stimulation): (nothing) => R
   modifier: A (raises the rate)
   rate = beta * A
7. r4: R activation by A and E (stimulation): (nothing) => R
   modifiers: A (raises the rate), E (raises the rate)
   rate = pi1 * E * A
8. r5: E generation by A (production): (nothing) => E
   modifier: A (raises the rate)
   rate = lambdaE * A
9. r6: A death (consumption): A => (nothing)
   rate = muA * A
10. r7: R death (consumption): R => (nothing)
   rate = muR * R
11. r8: E death (consumption): E => (nothing)
   rate = muE * E
12. r9: G clearance (consumption): G => (nothing)
   rate = muG * G

Rules and equations
- R0 = f * v * lambdaE * gamma / (mG * mA * muE)
- mG = muG + v
- mA = b1 + muA

Parameters
b1 = 0.25 per day; beta = 200 per day; f = 0.0001; gamma = 2000 per day; lambdaE = 1000 per day; muA = 0.25 per day; muE = 0.25 per day; muG = 5 per day; muR = 0.25 per day; pi1 = 0.016 per day per item; sigma1 = 3e-06 per day per item; v = 0.0025 per day

This is alexander1 (SBML model, repository ICB-DCM/solverstudy).